AJAP1: innate immunity interactions
Curated in InnateDB. Organism: Homo sapiens.

CTNNB1 physically interacts with AJAP1 (physical interaction). gst pull down, PMID 14595118